A human disease entry

[Pathogens]
  Bordetella hinzii

The disease described above: Bordetella hinzii infection
KEGG disease H01077
Category: Bacterial infectious disease

Bordetella hinzii is a recently added species to the genus Bordetella that is isolated from poultry with respiratory disease. B. hinzii is a potential human pathogen in immunocompromised patients or patients with underlying disease.

[Classification]
  Genome-based classification of infectious diseases > Bacterial infections > Infections caused by beta proteobacteria

[Cross-references]
  MeSH: D001885

[References]
  Cookson BT et al. Bacteremia caused by a novel Bordetella species, "B. hinzii". J Clin Microbiol 32:2569-71 (1994) PMID:7814500
  Funke G et al. Characteristics of Bordetella hinzii strains isolated from a cystic fibrosis patient over a 3-year period. J Clin Microbiol 34:966-9 (1996) PMID:8815118
  Vandamme P et al. Bordetella hinzii sp. nov., isolated from poultry and humans. Int J Syst Bacteriol 45:37-45 (1995) PMID:7857806
